MNXR144771: folylpolyglutamate synthase

Reaction: tetrahydropteroyltri-L-glutamate (MNXM1103841) + 2 H(+) (MNXM1) + 2 ADP (MNXM40333) + 2 phosphate (MNXM9) = (6S)-5,6,7,8-tetrahydrofolate (MNXM1103936) + 2 ATP (MNXM3) + 2 L-glutamate (MNXM741173)
Mass and charge balanced.
Compounds:
- tetrahydropteroyltri-L-glutamate (MNXM1103841; chebi:58140), C29H33N9O12, charge -4, SMILES NC1=NC2=C(N[C@@H](CNC3=CC=C(C(=O)N[C@@H](CCC(=O)N[C@@H](CCC(=O)N[C@@H](CCC(=O)[O-])C(=O)[O-])C(=O)[O-])C(=O)[O-])C=C3)CN2)C(=O)N1
- H(+) (MNXM1; mnx:PROTON), H, charge 1, SMILES [H+]
- ADP (MNXM40333; chebi:456216), C10H12N5O10P2, charge -3, SMILES NC1=NC=NC2=C1N=CN2[C@@H]1O[C@H](COP(=O)([O-])OP(=O)([O-])[O-])[C@@H](O)[C@H]1O
- phosphate (MNXM9; chebi:43474), HO4P, charge -2, SMILES [H]OP(=O)([O-])[O-]
- (6S)-5,6,7,8-tetrahydrofolate (MNXM1103936; chebi:57453), C19H21N7O6, charge -2, SMILES NC1=NC2=C(N[C@@H](CNC3=CC=C(C(=O)N[C@@H](CCC(=O)[O-])C(=O)[O-])C=C3)CN2)C(=O)N1
- ATP (MNXM3; chebi:30616), C10H12N5O13P3, charge -4, SMILES NC1=NC=NC2=C1N=CN2[C@@H]1O[C@H](COP(=O)([O-])OP(=O)([O-])OP(=O)([O-])[O-])[C@@H](O)[C@H]1O
- L-glutamate (MNXM741173; chebi:29985), C5H8NO4, charge -1, SMILES [NH3+][C@@H](CCC(=O)[O-])C(=O)[O-]

The same reaction in each source database:
- ModelSEED rxn12216 (folylpolyglutamate synthase; FOLYLPOLYGLUTAMATESYNTH-RXN): 2 ATP + 2 L-Glutamate + Tetrahydrofolate = 2 ADP + 2 Phosphate + 2 H+ + Tetrahydropteroyltri-L-glutamate
